A compound

## Properties
* Formula: C8H7NO
* Exact mass: 133.0528
* Mol weight: 133.15

## Reactions
* this compound <=> Hydrogen cyanide + Benzaldehyde (R01767, EC 4.1.2.10)
* Prunasin + H2O <=> this compound + D-Glucose (R02558, EC 3.2.1.118, 3.2.1.21)
* Vicianose + this compound <=> Vicianin + H2O (R03642, EC 3.2.1.119)
* (Z)-Phenylacetaldehyde oxime + NADPH + Oxygen + H+ <=> this compound + NADP+ + 2 H2O (R10637)
* this compound + UDP-glucose <=> Prunasin + UDP (R10638, EC 2.4.1.354)
* this compound + Oxygen <=> Benzoyl cyanide + Hydrogen peroxide (R11380, EC 1.1.3.49)
* (E)-Phenylacetaldoxime + [Reduced NADPH---hemoprotein reductase] + Oxygen <=> this compound + [Oxidized NADPH---hemoprotein reductase] + 2 H2O (R11732, EC 1.14.14.44)
* Phenylacetonitrile + [Reduced NADPH---hemoprotein reductase] + Oxygen <=> this compound + [Oxidized NADPH---hemoprotein reductase] + H2O (R11733, EC 1.14.14.44, 1.14.14.77)

## Pathways
* Cyanoamino acid metabolism (map00460)
* Metabolic pathways (map01100)
* Biosynthesis of secondary metabolites (map01110)

The compound described above: Mandelonitrile
KEGG compound C00561
Also called: Benzaldehyde cyanohydrin; (R)-Mandelonitrile

## Cross-references
* PubChem: 3841
* PDB-CCD: MXN[PDBj]
* J-GLOBAL: J6.985J
